Organism: Chlorobium phaeobacteroides (strain DSM 266 / SMG 266 / 2430)

Member: Glycogen synthase, gene glgA (Cpha266_2377), UniProt A1BIY8, EC 2.4.1.21
  [(1->4)-alpha-D-glucosyl](n) + ADP-alpha-D-glucose = [(1->4)-alpha-D-glucosyl](n+1) + ADP + H(+) [RHEA:18189]
  Evidence for the pathway: by sequence model

Pathway: glycogen biosynthesis (glycan biosynthesis) in Chlorobium phaeobacteroides (strain DSM 266 / SMG 266 / 2430).
